Characterised fungal biosynthetic genes: erinacine A (FunBGCs)

Organism: Hericium erinaceus

Genes, in cluster order
- eriI (ARE72246.1; 552 aa, +): cytochrome P450 monooxygenase EriI

References: PMID 28371074